Automatic matches of the figure's words to Homo sapiens gene names (unchecked): SLC26A4, PTGDS, IDH1, IDH2, HPPD, HPD, SMS, TBX4, SEPHS1, PDSS1, FGF4, SULT2A1

Caption: Overview of the relationship between carotenoid and prenyl quinone biosynthesis. Biosynthesis of carotenoids and plastoquinone requires the MEP, terpenoid and homogentisate pathways. Older chemistry such as clomazone inhibits 1-deoxy-D-xylulose 5-phosphate synthase (DXS), the first step in the MEP pathway; a number of chemical classes inhibit carotenoid biosynthesis by targeting phytoene desaturase (PDS); the newer triketone herbicides inhibit p-hydroxyphenylpyruvate dioxygenase (HPPD) involved in homogentisate biosynthesis. The two newest target sites affect solanyl diphosphate synthase (SPS) responsible for the synthesis of the terpenoid tail of plastoquinone or homogentisate solanesyl transferase (HST), the enzyme combining solanyl diphosphate and homogentisate to form a plastoquinone precursor.
Paper: Current Status and Future Prospects in Herbicide Discovery. Franck E. Dayan. Plants (Basel). 2019 Sep;8(9):341. PMC6783942, F2
Pathway figure: Overview of the relationship between carotenoid and prenyl quinone biosynthesis
